Organism: Mus musculus

Ligands in cell-cell communication lists:
- L-Glutamine: listed by MEBOCOST; metabolite transporter; PMID 26724577

Receptor: Slc38a8
Protein name: Solute carrier family 38 member 8